Text mining of the figure suggests these Homo sapiens genes: VTN, FGF2, ITGB3, ITGB1, ITGB5, RHOC, NFKBIA, GRB2, CRK, DOCK3, VEGFA, WASF2, RAC1, PLAU, RHO, TIMP2

Caption: ERK5 regulates the FAK signaling. (A) GeneGO pathway showing changes in expression of proteins involved in FAK signaling (higher definition image is shown in Supplementary file 2: Fig. S9). The various proteins on this map are represented by different symbols (representing the functional class of the protein). Thermometers with blue or red shading next to symbols depict proteins identified in the present study: blue color represents the proteins that were downregulated in ERK5-overexpression A549 cells relative to control A549 cells; red color represents the proteins that were upregulated. (B) The expression levels of FAK, ERK5, and p-ERK5 in ERK5-overexpression A549 cells. Band intensity was quantified by Image J software. (C) The expression levels of FAK, ERK5, and p-ERK5 in B16F1 cells transfected with MEK5D + ERK5, MEK5A + DN-ERK5, or control vector PRK5. Band intensity was quantified by Image J software. (D) B16F10 and B16F1 cells were transfected with MEK5D + ERK5, MEK5A + DN-ERK5, or control vector PRK5. Transfected cells were then cotransfected with FAK-Luc plasmid and pRL-TK Renilla vector. After 24 h, luciferase expression was measured. FAK luciferase activity was normalized to that of Renilla and expressed to control. (E and F) The phosphorylation level of ERK5 (E) and the FAK luciferase activity (F) in B16F1 cells transfected with ERK5 and MEK5D at different ratio. Data are represented as mean ± SD, *P < 0.05 and **P < 0.01 compared with respective control or indicated treatment
Paper: Extracellular signal regulated kinase 5 promotes cell migration, invasion and lung metastasis in a FAK-dependent manner. Weiwei Jiang, et al. Protein Cell. 2020 Nov;11(11):825-845. PMC7647985, F4
Pathway figure: ERK5 regulates the FAK signaling
